Ortholog: von Willebrand factor A domain-containing protein 3
KEGG ortholog K24509
Symbol: VWA3

Diseases:
Autosomal recessive spinocerebellar ataxias (H01891)

Functional classification:
KEGG Orthology (KO) > Brite Hierarchies > Protein families: signaling and cellular processes > Cilium and associated proteins
KEGG Orthology (KO) > Brite Hierarchies > Protein families: signaling and cellular processes > Domain-containing proteins not elsewhere classified
Cilium and associated proteins > Motile cilia and associated proteins > Other motile cilia associated proteins
Domain-containing proteins not elsewhere classified > Von Willebrand domain-containing proteins > VWA domain-containing proteins

Genes in model organisms:
Homo sapiens (human): VWA3A, VWA3B
Mus musculus (house mouse): Vwa3a, Vwa3b
Rattus norvegicus (rat): Vwa3a, Vwa3b
Danio rerio (zebrafish): vwa3a

References:
Kawarai T et al. A homozygous mutation of VWA3B causes cerebellar ataxia with intellectual disability. J Neurol Neurosurg Psychiatry 87:656-62 (2016) doi:10.1136/jnnp-2014-309828
